Ortholog: mediator of RNA polymerase II transcription subunit 9
KEGG ortholog K15149
Symbol: MED9

## Functional classification
* KEGG Orthology (KO) > Brite Hierarchies > Protein families: genetic information processing > Transcription machinery
* Transcription machinery > Eukaryotic type > RNA polymerase II system > Mediator complex > Middle

## Genes in model organisms
* Homo sapiens (human): MED9
* Mus musculus (house mouse): Med9
* Drosophila melanogaster (fruit fly): MED9, CG42518
* Rattus norvegicus (rat): Med9
* Danio rerio (zebrafish): med9

## References
* Sato S et al. A set of consensus mammalian mediator subunits identified by multidimensional protein identification technology. Mol Cell 14:685-91 (2004) doi:10.1016/j.molcel.2004.05.006
